Nifedipine
Cricetinae, Comparative Toxicogenomics Database, MeSH D009543

Interactions in context:
- Nifedipine inhibits the reaction [Colforsin results in increased expression of CYP11B2 mRNA] (PMID 9888551)
- Nifedipine inhibits the reaction [Potassium Chloride results in increased expression of CYP11B2 mRNA] (PMID 9584833)
- Nifedipine inhibits the reaction [Potassium results in increased expression of CYP11B2 mRNA] (PMID 9888551)
